The BCL2/Adenovirus E1B-interacting Protein 3 (BNip3) Family (TC 1.A.20)

Transporter Classification Database family. Class 1: Channels/Pores; subclass 1.A: α-Type Channels.

BNip3 is a prominent representative of apoptotic Bcl-2 proteins with rather unique properties initiating an atypical programmed cell death pathway resembling both necrosis and apoptosis. Many Bcl-2 family proteins modulate the permeability state of the outer mitochondrial membrane by forming homo- and hetero-oligomers. The structure and dynamics of the homodimeric transmembrane domain of BNip3 have been investigated (Bocharov et al., 2007). The right-handed parallel helix-helix structure of the domain with a hydrogen bond-rich His-Ser node in the middle of the membrane, accessibility of the node for water, and continuous hydrophilic track across the membrane suggest that the domain can provide an ion-conducting pathway through the membrane. Incorporation of the BNip3 transmembrane domain into an artificial lipid bilayer resulted in a pH-dependent conductivity increase. Necrosis-like cell death induced by BNip3 may be related to this activity. Sequence similarity with Bcl-2 family members was not detected.

Humans and other animals (Drosophila, Caenorhabditis) as well as lower eukaryotes (Dictyostelium, Trypanosoma, Cryptospondium, Paramecium) encode several BNIP3 paralogues including the human NIP3L which induces apoptosis by interacting with viral and cellular anti-apoptosis proteins. May function as a tumor suppressor. Inhibits apptosis by BNIP3. It interacts with BNIP3 and STEAP3. Common domains are also found in other proteins such as adenylate cyclases and clumping factor B of Staphylococcus aureus (345 aas; CAL50888) which contains six repeats similar to residues 49-115 in BNIP3.

The reaction catalyzed by BNip3 is:

Small molecules (out) small molecules (in)